# Ixabepilone (JAN/USAN/INN)
KEGG drug D04645
Also called: Ixempra (TN)

## Properties
* Formula: C27H42N2O5S
* Exact mass: 506.2814
* Mol weight: 506.70

## Efficacy
* Antineoplastic, Antimitotic

## Diseases
* Breast cancer

## Pathways of the targets
* Gap junction (hsa04540)

## Metabolism
* Enzyme: CYP3A4

## Class
* Metabolizing enzyme substrate
* DG01633  CYP3A/CYP3A4 substrate
* DG02913  CYP3A4 substrate

## Classification
* Anatomical Therapeutic Chemical (ATC) classification > L ANTINEOPLASTIC AND IMMUNOMODULATING AGENTS > L01 ANTINEOPLASTIC AGENTS > L01D CYTOTOXIC ANTIBIOTICS AND RELATED SUBSTANCES > L01DC Other cytotoxic antibiotics > L01DC04 Ixabepilone
* USP drug classification > Antineoplastics > Antineoplastics, Other > Antineoplastics, Miscellaneous > Ixabepilone
* Drug groups > Metabolizing enzyme substrate > DG01633  CYP3A/CYP3A4 substrate > DG02913  CYP3A4 substrate
* Target-based classification of drugs > Not elsewhere classified > Cellular process > Cytoskeleton > TUBB
* New drug approvals in the USA [br08319.html] > New molecular entities and new therapeutic biological products
* New drug approvals in the USA, Europe and Japan [br08328.html] > Approval dates by FDA, EMA and PMDA
* Drug metabolizing enzymes and transporters [br08309.html] > Drug metabolizing enzymes

## Comment
* Epothilone B derivative
* Depolymerization inhibitor
* epothilone
* ATC code: L01DC04
* Product: D04645<US>

## Cross-references
* CAS: 219989-84-1
* PubChem: 47206488
* ChEBI: 63605
* PDB-CCD: GZX[PDBj]
* LigandBox: D04645
